Hydrogen Peroxide
Gallus gallus, Comparative Toxicogenomics Database, MeSH D006861

Hydrogen Peroxide results in decreased expression of mRNA:
- NFE2L2, NQO1 (PMID 34363818)

Hydrogen Peroxide results in increased expression of mRNA:
- HMOX1 (PMID 9511760)

Hydrogen Peroxide results in increased phosphorylation of protein:
- PLCG2 (PMID 25903139)

Hydrogen Peroxide results in increased phosphorylation of protein mutant form:
- PLCG2 (PMID 25903139)

Interactions in context:
- Hydrogen Peroxide inhibits the reaction [CNTF protein results in increased activity of STAT3 protein] (PMID 15748169)
- Hydrogen Peroxide inhibits the reaction [CNTF protein results in increased phosphorylation of STAT3 protein] (PMID 16843830)
- Hydrogen Peroxide inhibits the reaction [Genistein results in increased expression of HMOX1 mRNA] (PMID 34363818)
- LYZ protein results in decreased susceptibility to Hydrogen Peroxide (PMID 16317028)
- Hydrogen Peroxide inhibits the reaction [Genistein results in increased expression of NFE2L2 mRNA] (PMID 34363818)
- Hydrogen Peroxide inhibits the reaction [Genistein results in increased expression of NQO1 mRNA] (PMID 34363818)
- [Hydrogen Peroxide co-treated with Copper] results in increased cleavage of PRNP protein (PMID 16595185)

Effects on cell and tissue processes:
- ginsenoside Rb1 inhibits the reaction [Hydrogen Peroxide results in increased cell death], in Chick Embryo, Myocytes, Cardiac, Cells, Cultured (PMID 22864749)
- Hydrogen Peroxide results in increased cell death, in Chick Embryo, Myocytes, Cardiac, Cells, Cultured (PMID 22864749)
- [Cadmium results in increased detection of oxidative stress] which results in increased abundance of Hydrogen Peroxide, in Heart (PMID 32062552)
- [Thiram results in increased detection of oxidative stress] which results in increased abundance of Hydrogen Peroxide, in Heart (PMID 36288636)
- [[Cadmium Chloride results in increased abundance of Cadmium] which results in increased hydrogen peroxide metabolic process] which results in increased abundance of Hydrogen Peroxide, in Serum (PMID 36435000)
- [Sodium Selenite results in increased abundance of Selenium] inhibits the reaction [[[Cadmium Chloride results in increased abundance of Cadmium] which results in increased hydrogen peroxide metabolic process] which results in increased abundance of Hydrogen Peroxide], in Serum (PMID 36435000)
- Sodium Selenite inhibits the reaction [[T-2 Toxin results in increased positive regulation of hydrogen peroxide biosynthetic process] which results in increased abundance of Hydrogen Peroxide], in Cell Line (PMID 37951346)
- [T-2 Toxin results in increased positive regulation of hydrogen peroxide biosynthetic process] which results in increased abundance of Hydrogen Peroxide, in Cell Line (PMID 37951346)
- ginsenoside Rb1 inhibits the reaction [Hydrogen Peroxide results in increased positive regulation of JNK cascade], in Chick Embryo, Myocytes, Cardiac, Cells, Cultured (PMID 22864749)
- Hydrogen Peroxide results in increased positive regulation of JNK cascade, in Chick Embryo, Myocytes, Cardiac, Cells, Cultured (PMID 22864749)
- bisphenol A promotes the reaction [[Selenium deficiency results in increased reactive oxygen species metabolic process] which results in increased abundance of Hydrogen Peroxide], in Thymus Gland (PMID 39095152)
- bisphenol A promotes the reaction [[Selenium deficiency results in increased reactive oxygen species metabolic process] which results in increased abundance of Hydrogen Peroxide], in Lymphocytes, Cell Line, Tumor (PMID 39095152)
- [bisphenol A results in increased reactive oxygen species metabolic process] which results in increased abundance of Hydrogen Peroxide, in Thymus Gland (PMID 39095152)
- [bisphenol A results in increased reactive oxygen species metabolic process] which results in increased abundance of Hydrogen Peroxide, in Lymphocytes, Cell Line, Tumor (PMID 39095152)
- Hydrogen Peroxide affects reactive oxygen species metabolic process, in Embryo, Nonmammalian, Retina, Cells, Cultured, Cytoplasm (PMID 30838518)
- Hydrogen Peroxide affects reactive oxygen species metabolic process, in Granulosa Cells, Cells, Cultured, Intracellular Space (PMID 34363818)
- [Hydrogen Peroxide affects reactive oxygen species metabolic process] which results in increased abundance of Reactive Oxygen Species, in Embryo, Nonmammalian, Retina, Cells, Cultured, Cytoplasm (PMID 30838518)
- [Hydrogen Peroxide affects reactive oxygen species metabolic process] which results in increased abundance of Reactive Oxygen Species, in Granulosa Cells, Cells, Cultured, Intracellular Space (PMID 34363818)
- Hydrogen Peroxide inhibits the reaction [[Genistein affects reactive oxygen species metabolic process] which results in decreased abundance of Reactive Oxygen Species], in Granulosa Cells, Cells, Cultured, Intracellular Space (PMID 34363818)
- Selenium deficiency promotes the reaction [[bisphenol A results in increased reactive oxygen species metabolic process] which results in increased abundance of Hydrogen Peroxide], in Thymus Gland (PMID 39095152)
- Selenium deficiency promotes the reaction [[bisphenol A results in increased reactive oxygen species metabolic process] which results in increased abundance of Hydrogen Peroxide], in Lymphocytes, Cell Line, Tumor (PMID 39095152)
- [Selenium deficiency results in increased reactive oxygen species metabolic process] which results in increased abundance of Hydrogen Peroxide, in Thymus Gland (PMID 39095152)
- [Selenium deficiency results in increased reactive oxygen species metabolic process] which results in increased abundance of Hydrogen Peroxide, in Lymphocytes, Cell Line, Tumor (PMID 39095152)
- ginsenoside Rb1 inhibits the reaction [Hydrogen Peroxide affects regulation of mitochondrial membrane potential], in Chick Embryo, Myocytes, Cardiac, Cells, Cultured (PMID 22864749)
- Hydrogen Peroxide affects regulation of mitochondrial membrane potential, in Chick Embryo, Myocytes, Cardiac, Cells, Cultured (PMID 22864749)
- ginsenoside Rb1 inhibits the reaction [Hydrogen Peroxide results in increased response to reactive oxygen species], in Chick Embryo, Myocytes, Cardiac, Cells, Cultured (PMID 22864749)
- Hydrogen Peroxide results in increased response to reactive oxygen species, in Chick Embryo, Myocytes, Cardiac, Cells, Cultured (PMID 22864749)
- Hydrogen Peroxide affects superoxide anion generation, in Embryo, Nonmammalian, Retina, Cells, Cultured, Mitochondria (PMID 30838518)
- [Hydrogen Peroxide affects superoxide anion generation] which results in increased abundance of Superoxides, in Embryo, Nonmammalian, Retina, Cells, Cultured, Mitochondria (PMID 30838518)
